Biglycan determines pro- and anti-inflammatory signaling response by switching between TLR2/TLR4/CD14 and TLR4/CD44
Communications via the Small Leucine-rich Proteoglycans: Molecular Specificity in Inflammation and Autoimmune Diseases. Jinyang Zeng-Brouwers, et al. J Histochem Cytochem. 2020 Dec;68(12):887-906. PMC7708667, F1

Biglycan determines pro- and anti-inflammatory signaling response by switching between TLR2/TLR4/CD14 and TLR4/CD44. Soluble biglycan via TLR2/TLR4/CD14 activates the pro-inflammatory NF-κB signaling, leading to chemokine and cytokine production, immune cell recruitment, and pro-IL-1β production. Based on the same signaling, biglycan induces ROS generation and production of the B-cell chemoattractant CXCL13. In addition, biglycan clusters the purinergic receptors P2X4/P2X7 to trigger the NLRP3 inflammasome assembly, subsequently leading to the turnover of pro-IL-1β, by activated caspase-1, to active IL-1β. Together, these responses facilitate innate immunity and inflammation, promoting inflammatory and autoimmune diseases. However, soluble biglycan can also exert anti-inflammatory signals. Biglycan induces the expression of NOX2 via the TLR2/TLR4/TRIF pathway, which ultimately leads to the inhibition of biglycan-TLR2/TLR4/MyD88-mediated IL-1β production. Furthermore, biglycan decreases inflammation by induction of autophagy. Through TLR4 and its coreceptor CD44, biglycan induces autophagy of M1 macrophages, thereby elevating the number of anti-inflammatory M2 macrophages. These responses can thereby inhibit unmitigated inflammation during inflammatory and autoimmune diseases. Abbreviations: CD, cluster of differentiation; CXCL, chemokine (C-X-C) motif ligand; IL, interleukin; NF-κB, nuclear factor kappa-light-chain-enhancer of activated B-cells; MyD88, myeloid differentiation primary response 88; NLRP3, nucleotide-binding oligomerization domain, leucine-rich repeat and pyrin domain containing 3; NOX, NADPH oxidase; ROS, reactive oxygen species; TLR, Toll-like receptor; TRIF, TIR domain-containing adaptor-inducing interferon-β.

Text mining of the figure suggests these Homo sapiens genes: TLR2, TLR4, CD44, CD14, MYD88, NLRP3, CXCL13, IL18
